# N1a-N1b:*-C6a:C5a-C5a
KEGG reaction class RC00378 (atom-type changes at the reaction centre, the different atoms and the matched atoms)

[Substrate-product pairs]
- Urea / Urea-1-carboxylate
- Urea-1-carboxylate / Urea-1,3-dicarboxylate
- Biuret / 1-Carboxybiuret

[Reactions]
- ATP + Urea + HCO3- <=> ADP + Orthophosphate + Urea-1-carboxylate (R00774)
- Urea-1,3-dicarboxylate <=> Urea-1-carboxylate + CO2 (R12334)
- 1-Carboxybiuret <=> Biuret + CO2 (R12335)

[Pathways]
- Arginine biosynthesis (rn00220)
- Atrazine degradation (rn00791)
- Metabolic pathways (rn01100)
- Biosynthesis of secondary metabolites (rn01110)
- Microbial metabolism in diverse environments (rn01120)

[Orthologs]
- urea/guanidine carboxylase [EC:6.3.4.6 6.3.4.26] (K01941)
- urea carboxylase / allophanate hydrolase [EC:6.3.4.6 3.5.1.54] (K14541)
